Enzyme: cathepsin F
EC 3.4.22.41
Class: Hydrolases > Acting on peptide bonds (peptidases) > Cysteine endopeptidases

Reaction
The recombinant enzyme cleaves synthetic substrates with Phe and Leu (better than Val) in P2, with high specificity constant (kcat/Km) comparable to that of cathepsin L

Comment
Cathepsin F is a lysosomal cysteine endopeptidase of family C1 (papain family), most active at pH 5.9. The enzyme is unstable at neutral pH values and is inhibited by compound E-64. Cathepsin F is expressed in most tissues of human, mouse and rat. Human gene locus: 11q13.1-13.3

Orthologs
cathepsin F (CTSF, K01373): human CTSF; Arabidopsis AT2G21430, AT3G54940, AT4G16190, RD19

History
EC 3.4.22.41 created 2000

References
Santamaria I et al. Molecular cloning and structural and functional characterization of human cathepsin F, a new cysteine proteinase of the papain family with a long propeptide domain. J Biol Chem 274:13800-9 (1999) PMID:10318784
Nagler DK et al. Full-length cDNA of human cathepsin F predicts the presence of a cystatin domain at the N-terminus of the cysteine protease zymogen. Biochem Biophys Res Commun 257:313-8 (1999) PMID:10198209
Wex T et al. Human cathepsins F and W: A new subgroup of cathepsins. Biochem Biophys Res Commun 259:401-7 (1999) PMID:10362521
Wang B et al. Human cathepsin F. Molecular cloning, functional expression, tissue localization, and enzymatic characterization. J Biol Chem 273:32000-8 (1998) PMID:9822672
